Organism: Homo sapiens
Source: DisGeNet, disease

Members (3):
1. APC, CTNNB1, GCG

Category: Aberrant Crypt Foci